Pathway figure: Targeting CLDN18.2 in cancers of the gastrointestinal tract: New drugs and new indications
Paper: Targeting CLDN18.2 in cancers of the gastrointestinal tract: New drugs and new indications. Jinxia Chen, et al. Front Oncol. 2023;13:1132319. PMC10036590, F4
Text mining of the figure suggests these Homo sapiens genes: MTOR, NRG1, CLDN18

Caption: Activation of the HER2/HER3 signalling pathway and its effect after activation. The PI3K-AKT and MAPK signalling pathways are the two main signal transduction pathways downstream of HER2/3 heterodimerisation activation and are involved in cell growth, cell proliferation, the cell cycle, protein synthesis and so on. In addition, the HER2/HER3 signalling pathway regulates barrier function by regulating the expression of CLDN18, but the mechanism is unclear.
